Organism: Lactobacillus helveticus (strain DPC 4571)

Member: Beta-ketoacyl-[acyl-carrier-protein] synthase III, gene fabH (lhv_1932), UniProt A8YXS0, EC 2.3.1.180
  malonyl-[ACP] + acetyl-CoA + H(+) = 3-oxobutanoyl-[ACP] + CO2 + CoA [RHEA:12080]
  Location: Cytoplasm
  Evidence for the pathway: by sequence model

Pathway: fatty acid biosynthesis (lipid metabolism) in Lactobacillus helveticus (strain DPC 4571).
